Published model iSS724: Reactions with no subsystem (part 1 of 3)
Organism: an organism that the file does not name
1304 reactions.

1. PRO1
   NAD + OIHAP <=> ARABDD + NADH  (cytoplasm)

2. KIK1
   DTDPG + 2 NADP => DTDPGN + 2 NADPH  (cytoplasm)

3. NSDHL1
   NAD + SOR1P <=> NADH + ST6P  (cytoplasm)

4. ADH1b
   DHPEG + NAD <=> DHMALD + NADH  (cytoplasm)

5. ADH3h
   DHMALD + H2O + NAD <=> DMAND + H + NADH  (cytoplasm)

6. ADH3i
   DHMALD + H2O + NADP <=> DMAND + H + NADPH  (cytoplasm)

7. COMT3
   DMAND + SAM => MHMD + SAH  (cytoplasm)

8. LDH3b
   MPYR + NADH => MLAC + NAD  (cytoplasm)

9. LDH3a
   HB + NAD => NADH + OBUT  (cytoplasm)

10. ILVBLb
   2HTPP + OBUT => AHBUT + TPP  (cytoplasm)

11. PDHA1c
   2HTPP + LIPO <=> S-ACDLIPO + TPP  (cytoplasm)

12. DLAT
   ACCOA + DLIPO <=> COA + S-ACDLIPO  (cytoplasm)

13. PDHA1b
   2HTPP + CO2 <=> PYR + TPP  (cytoplasm)

14. LDH1
   NADH + PYR <=> LAC + NAD  (cytoplasm)

15. FACTRA15
   LAC <=> Hm + LACm  (cytoplasm)

16. CYTB
   2 FERIm + 1.5 Hm + QH2m => 2 FEROm + Qm  (cytoplasm)

17. COX4A
   4 FEROm + 6 Hm + O2m => 4 FERIm  (cytoplasm)

18. DHODH2
   DOROA + Qm <=> OROA + QH2m  (cytoplasm)

19. DHODH1
   DOROA + O2 <=> H2O2 + OROA  (cytoplasm)

20. UMPS
   OROA + PRPP <=> OMP + PPi  (cytoplasm)

21. UMPSa
   OMP => CO2 + UMP  (cytoplasm)

22. UCK13
   URI + UTP <=> UDP + UMP  (cytoplasm)

23. UCK14
   ITP + URI <=> IDP + UMP  (cytoplasm)

24. PFK1c
   ITP + TAG6P <=> IDP + TAG16P  (cytoplasm)

25. UCK24
   CYTD + ITP <=> CMP + IDP  (cytoplasm)

26. NME29
   IDP + ATP C10H12N5O13P3 <=> ADP + ITP  (cytoplasm)

27. ENTPD21
   H2O + ITP <=> IMP + PPi  (cytoplasm)

28. IMPDH1
   IMP + NAD => NADH + XMP  (cytoplasm)

29. NT511
   H2O + XMP => PI + XTSINE  (cytoplasm)

30. PNP7
   H2O + R1P + XAN <=> PI + XTSINE  (cytoplasm)

31. NUDT5c
   H2O + XTRP <=> XMP + XTP  (cytoplasm)

32. ENTPD23
   H2O + XTP <=> PPi + XMP  (cytoplasm)

33. AML
   NH3 + XMP + ATP C10H12N5O13P3 <=> AMP + GMP + PPi  (cytoplasm)

34. GMPR1
   GMP + NADPH => IMP + NADP + NH3  (cytoplasm)

35. PURHa
   PRFICA <=> IMP  (cytoplasm)

36. NT59
   H2O + IMP => INS + PI  (cytoplasm)

37. PNP4
   H2O + HYXAN + R1P <=> INS + PI  (cytoplasm)

38. ADSS1
   ASP + GTP + IMP => ASUC + GDP + PI  (cytoplasm)

39. ADSLb
   ASUC <=> AMP + FUM  (cytoplasm)

40. Fha
   FUM <=> MAL  (cytoplasm)

41. MOR2
   MAL + NAD <=> NADH + OA  (cytoplasm)

42. ALOXE3
   AKG + NH3 + OA <=> DHPIC + 2 O2  (cytoplasm)

43. ACLY
   ACCOA + OA => CIT + COA  (cytoplasm)

44. CLYBL
   CIT <=> AC + OA  (cytoplasm)

45. ASPA
   AASP + H2O <=> AC + ASP  (cytoplasm)

46. ACAS1a
   AC + COA + ATP C10H12N5O13P3 => ACCOA + AMP + PPi  (cytoplasm)

47. PDEa
   ACCOA + GA1P => COA + NAGA1P  (cytoplasm)

48. UAP1
   NAGA1P + UTP <=> PPi + UDPNAGLC  (cytoplasm)

49. DPAGT2
   DOLP + UDPNAGLC => AGADOLP + UMP  (cytoplasm)

50. UCK15
   Datp + URI <=> dADP + UMP  (cytoplasm)

51. PKM24
   Datp + PYR <=> dADP + PEP  (cytoplasm)

52. UCK25
   CYTD + Datp <=> CMP + dADP  (cytoplasm)

53. AK1b
   dAMP + ATP C10H12N5O13P3 <=> ADP + dADP  (cytoplasm)

54. NME27
   dADP + ATP C10H12N5O13P3 <=> ADP + Datp  (cytoplasm)

55. GUK1c
   Datp + GMP <=> dADP + GDP  (cytoplasm)

56. POLA11
   Datp <=> PPi  (cytoplasm)

57. BIOMASS
   5e-05 ACCOA + 0.457 ALA + 0.045 AMP + 0.0085 ANA + 0.296 ARG + 0.226 ASN + 0.282 ASP + 0.019 CHOL + 0.003 CL + 5.6e-05 COA + 0.033 CTP + 0.093 CYS + 0.01 dCTP + 0.01 dGTP + 0.014 DTTP + 0.014 Datp + 1e-05 FAD + 0.257 GLN + 0.307 GLU + 0.279 GLYCOGEN + 0.426 GLY + 0.03 GTP + 43.153 H2O + 0.107 HIS + 0.25 ILE + 0.444 LEU + 0.446 LYS + 0.116 MET + 0.05 MTHF + 5e-05 NADH + 0.0004 NADPH + 0.00013 NADP + 0.00215 NAD + 0.07 PC + 0.027 PE + 0.001 PG + 0.181 PHE + 0.01 PINS + 0.276 PRO + 0.003 PS + 0.035 PTRSC + 0.332 SER + 0.008 SM + 0.007 SPRMD + 3e-06 SUCCOA + 0.29 THR + 0.03 TRP + 0.138 TYR + 0.045 UTP + 0.319 VAL + 43.153 ATP C10H12N5O13P3 => 43.153 ADP + BIOMASS + 43.153 H + 43.153 PI  (cytoplasm)

58. NANSa
   ANA9P + PI <=> H2O + NAMA6P + PEP  (cytoplasm)

59. NANS
   ANA + PI <=> H2O + NAMA + PEP  (cytoplasm)

60. GNE
   NAMA + PI => H2O + NAMA6P  (cytoplasm)

61. ASML3
   NAMA + UDP <=> UDPNAMA  (cytoplasm)

62. UAE1
   NAMA + UDP <=> UDPNAGLC  (cytoplasm)

63. UAE1a
   NAMA + ATP C10H12N5O13P3 => ADP + NAMA6P  (cytoplasm)

64. RENBP
   NAG <=> NAMA  (cytoplasm)

65. HK
   GLC + PEP => G6P + PYR  (cytoplasm)

66. GPD2
   G6P + NADP <=> D6PGL + NADPH  (cytoplasm)

67. G6PC
   G6P + H2O <=> GLC + PI  (cytoplasm)

68. AHR1b
   GLC + NADPH => NADP + SOR  (cytoplasm)

69. SGL3
   NAD + SOR => GLC + NADH  (cytoplasm)

70. GGTBa
   GLC + UDPGAL => LACT + UDP  (cytoplasm)

71. GLB1b
   LACT => GLAC + GLC  (cytoplasm)

72. AHR1c
   GLAC + NADPH => GALT + NADP  (cytoplasm)

73. SGL4
   GALT + NAD => GLAC + NADH  (cytoplasm)

74. GLK
   GLAC + ATP C10H12N5O13P3 => ADP + GAL1P  (cytoplasm)

75. GLAj
   H2O + Stachyose <=> GLAC + RAF  (cytoplasm)

76. GLAd
   GLACL <=> GLAC + MYOI  (cytoplasm)

77. GLAe
   EPM <=> GLAC + MAN  (cytoplasm)

78. GLAf
   GGL <=> GLAC + GL  (cytoplasm)

79. GLAg
   MELT <=> GLAC + SOT  (cytoplasm)

80. GLB1a
   bDGALS <=> GLAC  (cytoplasm)

81. SDH1
   NAD + SOT <=> FRU + H + NADH  (cytoplasm)

82. NT5M1
   F2P + H2O <=> FRU + PI  (cytoplasm)

83. HK11
   FRU + ATP C10H12N5O13P3 => ADP + F6P  (cytoplasm)

84. TKTa
   E4P + X5P <=> F6P + T3P1  (cytoplasm)

85. TRALD
   S7P + T3P1 <=> E4P + F6P  (cytoplasm)

86. NSDHL8
   E4P + NAD <=> ER4P + NADH  (cytoplasm)

87. KIK1a
   ER4P + NAD <=> NADH + OHPB  (cytoplasm)

88. GFPT1
   F6P + GLN => GA6P + GLU  (cytoplasm)

89. GNPI
   F6P + NH3 <=> GA6P  (cytoplasm)

90. HPG42
   ACCOA + GA6P <=> COA + NAGA6P  (cytoplasm)

91. SIAT92
   ADP + NAGA6P <=> NAG + ATP C10H12N5O13P3  (cytoplasm)

92. NAGAP
   NAGA6P <=> NAGA1P  (cytoplasm)

93. TYR1
   GLU + O2 + TYR => PQQ  (cytoplasm)

94. ADH4a
   2 H2O + NAD + P5C <=> GLU + H + NADH  (cytoplasm)

95. ADH4b
   2 H2O + NADP + P5C <=> GLU + H + NADPH  (cytoplasm)

96. ADH4g
   GLUGSAL + H2O + NAD <=> GLU + H + NADH  (cytoplasm)

97. AI197390b
   DHPT + GLU + ATP C10H12N5O13P3 => ADP + DHF + PI  (cytoplasm)

98. DHFR5
   DHF + NAD <=> FOL + H + NADH  (cytoplasm)

99. DHFR6
   NADP + THF <=> FOL + NADPH  (cytoplasm)

100. DHFR3
   FOL + NADPH <=> DHF + NADP  (cytoplasm)

101. DHFR1
   DHF + NADPH => NADP + THF  (cytoplasm)

102. DHFR2
   NAD + THF => DHF + NADH  (cytoplasm)

103. TYMS
   dUMP + METTHF <=> DHF + DTMP  (cytoplasm)

104. FACTRA32
   DHF <=> DHFm  (cytoplasm)

105. HPG34
   DHFm + NADPHm => NADPm + THFm  (cytoplasm)

106. IDH2 (IDH2_)
   ICITm + NADPm => AKGm + CO2m + NADPHm  (cytoplasm)

107. OGDH1
   AKGm + COAm + NADm => CO2m + NADHm + SUCCOAm  (cytoplasm)

108. CAR5A
   CO2m => HCO3m  (cytoplasm)

109. CPS1a
   CO2m + NH3m + 2 atpm => 2 ADPm + CAPm + PIm  (cytoplasm)

110. DGUOK
   DGm + atpm <=> ADPm + DGMPm  (cytoplasm)

111. CKMT1
   CRTm + atpm <=> ADPm + CRTPm  (cytoplasm)

112. AK2a
   AMPm + atpm <=> 2 ADPm  (cytoplasm)

113. AK2b
   DAMPm + atpm <=> ADPm + DADPm  (cytoplasm)

114. AK4
   AMPm + GTPm <=> ADPm + GDPm  (cytoplasm)

115. TJ6
   ADPm + PIm => 3 Hm + atpm  (cytoplasm)

116. FFEM03
   HDECOAm + Hm + NADPHm => NADPm + PALCOAm  (cytoplasm)

117. ADH5
   GABALm + NADPm => GABAm + NADPHm  (cytoplasm)

118. GATM2
   ARGm + GABAm => GBATm + ORNm  (cytoplasm)

119. OTC
   CAPm + ORNm => CITRm + PIm  (cytoplasm)

120. ORNCA
   CITR + ORNm <=> CITRm + ORN  (cytoplasm)

121. DAO13
   O2 + ORN => AOPEN + H2O2 + NH3  (cytoplasm)

122. DAO14
   AOPEN <=> P2C  (cytoplasm)

123. GATM1
   ARG + GLY <=> GUAC + ORN  (cytoplasm)

124. GAMT
   GUAC + SAM => CRT + SAH  (cytoplasm)

125. CKB
   CRT + ATP C10H12N5O13P3 <=> ADP + CRTP  (cytoplasm)

126. ODC
   ORN => CO2 + PTRSC  (cytoplasm)

127. AOC3b
   O2 + PTRSC => GABAL + H2O2 + NH3  (cytoplasm)

128. AHD2e
   GABAL + NADP => GABA + NADPH  (cytoplasm)

129. ABATa
   AKG + GABA <=> GLU + SUCCSAL  (cytoplasm)

130. NAGS
   ACCOA + GLU <=> COA + NAGLU  (cytoplasm)

131. CGT1
   H2O + RGT <=> CGLY + GLU  (cytoplasm)

132. ANPEPb
   CGLY + H2O <=> CYS + GLY  (cytoplasm)

133. CYS4
   CYS + O2 => SALA  (cytoplasm)

134. CYS1
   NAD + SALA => NADH + NH3 + SPYR  (cytoplasm)

135. CYS3
   SPYR => PYR + SO2  (cytoplasm)

136. PDHA1e
   PYR + TPP => 2HTPP  (cytoplasm)

137. ILVBLa
   2HTPP + PYR => ACLAC + TPP  (cytoplasm)

138. MITTRA17
   ACLAC <=> ACLACm  (cytoplasm)

139. PDHA1d
   2 PYRm + TPP => 2HTPP + CO2  (cytoplasm)

140. OGDH2
   AKG + TPP <=> 3CTPP + CO2  (cytoplasm)

141. OGDH3
   3CTPP + LIPO <=> SDLIPO + TPP  (cytoplasm)

142. DLST1
   DLIPO + SUCCOA <=> COA + SDLIPO  (cytoplasm)

143. ILVBLc
   2 PYR => ACLAC + CO2  (cytoplasm)

144. GPT2
   AKG + ALA <=> GLU + PYR  (cytoplasm)

145. GOT17
   AKG + L-Cysteate <=> 3-Sulfopyruvate + GLU  (cytoplasm)

146. GOT11
   GLU + OA <=> AKG + ASP  (cytoplasm)

147. IDH1a
   OSUC <=> AKG + CO2  (cytoplasm)

148. BBOX1
   AKG + O2 + TMAB => CAR + CO2 + SUCC  (cytoplasm)

149. FFAM08
   CAR + PALCOA <=> COA + PALCAR  (cytoplasm)

150. CRAT
   ACCOA + CAR <=> ACAR + COA  (cytoplasm)

151. MITTRA15
   ACAR => ACARm  (cytoplasm)

152. CRATa
   ACCOAm + CARm <=> ACARm + COAm  (cytoplasm)

153. SLC25A20a
   ACAR + CARm <=> ACARm + CAR  (cytoplasm)

154. SLC25A20
   ACCAR + CARm <=> ACCARm + CAR  (cytoplasm)

155. AHD5d
   COAm + MMS + NADm => MMCOA + NADHm  (cytoplasm)

156. MUTa
   MMCOA => SUCCOA  (cytoplasm)

157. ALAVS
   GLY + SUCCOA => ALAV + CO2 + COA  (cytoplasm)

158. ALAS1
   2-Amino-3-oxoadipate <=> ALAV + CO2  (cytoplasm)

159. ALAD
   2 ALAV => PBG  (cytoplasm)

160. SUCLG2
   COA + GTP + SUCC <=> GDP + PI + SUCCOA  (cytoplasm)

161. SUCLA2b
   COA + ITP + SUCC <=> IDP + PI + SUCCOA  (cytoplasm)

162. ENTPD5
   IDP => IMP + PI  (cytoplasm)

163. SUCLA2a
   ADP + PI + SUCCOA <=> COA + SUCC + ATP C10H12N5O13P3  (cytoplasm)

164. PLOD1
   AKG + O2 + Protein lysine <=> CO2 + H2O + HLYS + SUCC  (cytoplasm)

165. TMLHE
   AKG + O2 + TMLYS <=> 3-Hydroxy-TMLYS + CO2 + SUCC  (cytoplasm)

166. SHMT2
   3-Hydroxy-TMLYS <=> GLY + TMAA  (cytoplasm)

167. DAO11
   GLY + O2 => GLX + H2O2 + NH3  (cytoplasm)

168. AGXTa
   GLY + PYR <=> ALA + GLX  (cytoplasm)

169. GGTPa
   ALA + RGT => ALAGLY + CGLY  (cytoplasm)

170. ANPEPa
   ALAGLY => GLY + RSA  (cytoplasm)

171. GLDC
   GLY + Lipoylprotein => CO2 + SAP  (cytoplasm)

172. TAMTR
   SAP + THF => Dihydrolipoylprotein + METTHF + NH3  (cytoplasm)

173. DLD3
   Dihydrolipoylprotein + NADP => Lipoylprotein + NADPH  (cytoplasm)

174. SHMT1
   SER + THF <=> GLY + METTHF  (cytoplasm)

175. GLYS
   GLY + NAD + THF <=> CO2 + H + METTHF + NADH + NH3  (cytoplasm)

176. MITTRA7
   METTHFm <=> METTHF  (cytoplasm)

177. GCN5L21
   GLY + HPACOA => COA + HPAG  (cytoplasm)

178. ALAVSa
   ACCOA + GLY => AA + CO2 + COA  (cytoplasm)

179. AOC3a
   AA + O2 => H2O2 + MTHGXL + NH3  (cytoplasm)

180. NSDHL6
   MTHGXL + NADPH => HA + NADP  (cytoplasm)

181. FGRPa
   MTHGXL + NAD => LACAL + NADH  (cytoplasm)

182. SGL10
   LACAL + NAD <=> LGT + NADH  (cytoplasm)

183. FGRPb
   LACAL + NAD => NADH + PROD  (cytoplasm)

184. GCAT
   ACCOAm + GLYm <=> AA + COAm  (cytoplasm)

185. PDHA1a
   COAm + NADm + PYRm => ACCOAm + CO2m + NADHm  (cytoplasm)

186. PC2
   ACCOAm + LYSm <=> ACLYS + COAm  (cytoplasm)

187. ACLAT
   ACLYS + AKG <=> AAH + GLU  (cytoplasm)

188. PUS1
   AAP + CO2 + NADH <=> AAH + NAD  (cytoplasm)

189. GOT12
   GLU + MPYR => AKG + CYS  (cytoplasm)

190. P4HA2
   AKG + O2 + PRO => CO2 + SUCC + THP  (cytoplasm)

191. ADH5c
   H2O + NAD + SUCCSAL <=> H + NADH + SUCC  (cytoplasm)

192. SUCLA2c
   COA + SUCC + ATP C10H12N5O13P3 <=> ADP + PI + SUCCOA  (cytoplasm)

193. HPG28
   FAD + SUCC => FADH + FUM  (cytoplasm)

194. HPG32
   FADH + FUM => FAD + SUCC  (cytoplasm)

195. FACTRA37
   FUMm + SUCC => FUM + SUCCm  (cytoplasm)

196. ASL
   ARG + FUM <=> ARGSUCC  (cytoplasm)

197. ASS1
   ASP + CITR + ATP C10H12N5O13P3 <=> AMP + ARGSUCC + PPi  (cytoplasm)

198. ADSLa
   SAICAR <=> AICAR + FUM  (cytoplasm)

199. PURH
   AICAR + FTHF => PRFICA + THF  (cytoplasm)

200. MTFMT
   FTHF + MTRNA <=> FMRNA + THF  (cytoplasm)

201. MITTRA6
   THFm <=> THF  (cytoplasm)

202. APRT
   AICAR + PPi <=> ICAR + PRPP  (cytoplasm)

203. PBEF1
   NAMRN + PPi <=> NAM + PRPP  (cytoplasm)

204. PNP9
   NAM + R1P => PI + RNAM  (cytoplasm)

205. CD38
   NAD <=> ADPRIB + NAM  (cytoplasm)

206. NUDT5d
   ADPRIB + H2O <=> AMP + R5P  (cytoplasm)

207. TKT
   R5P + X5P <=> S7P + T3P1  (cytoplasm)

208. LOC14433
   NADP + PI + T3P1 <=> 13PDG + H + NADPH  (cytoplasm)

209. PGK1
   13PDG + ADP <=> 3PG + ATP C10H12N5O13P3  (cytoplasm)

210. PHGDH
   3PG + NAD <=> NADH + PHP  (cytoplasm)

211. PSA
   GLU + PHP <=> 3PSER + AKG  (cytoplasm)

212. CYS2
   AKG + SALA => GLU + SPYR  (cytoplasm)

213. GOT15
   AKG + PHE <=> GLU + PHPYR  (cytoplasm)

214. GOT14
   4HPP + GLU <=> AKG + TYR  (cytoplasm)

215. GOT13
   AKG + EHG => GLU + HAKG  (cytoplasm)

216. POAT
   4HPP + GLU <=> AKG + TYR  (cytoplasm)

217. OAT4
   AKG + N2-Succinyl-ORN <=> GLU + N2-Succinyl-GLUGSAL  (cytoplasm)

218. ABATb
   AKG + bALA <=> 3-Oxopropanoate + GLU  (cytoplasm)

219. ALAAT
   GLU + PYR <=> AKG + ALA  (cytoplasm)

220. BCAT1d
   AKG + ILE <=> 3-Methyl-2-oxopentanoate + GLU  (cytoplasm)

221. BCKDHA4
   3-Methyl-2-oxopentanoate + LIPO => CO2 + S-(2-Methylbutanoyl)-DLIPO  (cytoplasm)

222. ADPNa
   COA + S-(2-Methylbutanoyl)-DLIPO => DLIPO + MBCOA  (cytoplasm)

223. DLD2
   DLIPO + NAD <=> H + LIPO + NADH  (cytoplasm)

224. OGDH4
   AKA + LIPO => CO2 + S-GlutarylDLIPO  (cytoplasm)

225. DLST2
   DLIPO + GLUCOA <=> COA + S-GlutarylDLIPO  (cytoplasm)

226. BCKDHA5
   3-Methyl-2-oxobutanoic acid + LIPO => CO2 + S-(2-Methylpropanoyl)-DLIPO  (cytoplasm)

227. BCKDHA7
   COA + S-(2-Methylpropanoyl)-DLIPO => DLIPO + IBCOA  (cytoplasm)

228. ACADSb
   IBCOA + O2 => MACOA  (cytoplasm)

229. ACADMb
   FADm + IBCOA <=> FADHm + MACOA  (cytoplasm)

230. ACADMc
   FADm + IVCOA <=> FADHm + MCRCOA  (cytoplasm)

231. ACADSd
   MBCOA + O2 <=> 2 H2O + MCRCOA  (cytoplasm)

232. ACAD1
   FAD + MBCOA <=> FADH2 + MCRCOA  (cytoplasm)

233. EHHADH4
   3-Hydroxyisovaleryl-COA <=> H2O + MCRCOA  (cytoplasm)

234. EHHADH5
   HMBCOA <=> H2O + MCRCOA  (cytoplasm)

235. EHHADH2
   MCRCOA => HMBCOA  (cytoplasm)

236. HADHSC3
   HMBCOA + NADm <=> MAACOA + NADHm  (cytoplasm)

237. ACOAATa
   COA + MAACOA => ACCOA + PROPCOA  (cytoplasm)

238. FFAM13
   ACCOA + OCOA <=> COA + ODCOA  (cytoplasm)

239. FFAM25
   HDCOA + NAD <=> NADH + ODCOA  (cytoplasm)

240. FFE17
   HDCOA + NAD <=> NADH + ODCOA  (cytoplasm)

241. FFAM15
   ACCOA + LCOA <=> COA + OTCOA  (cytoplasm)

242. FFAM21
   HTDCOA + NAD <=> NADH + OTCOA  (cytoplasm)

243. FFE13
   HTDCOA + NAD <=> NADH + OTCOA  (cytoplasm)

244. FFAM17
   ACCOA + TCOA <=> COA + OPALCOA  (cytoplasm)

245. FFAM19
   HHDCOA + NAD <=> NADH + OPALCOA  (cytoplasm)

246. FFAM24
   ACCOA + DCOA <=> COA + ODDCOA  (cytoplasm)

247. FFAM23
   HDDCOA + NAD <=> NADH + ODDCOA  (cytoplasm)

248. FFE15
   HDDCOA + NAD <=> NADH + ODDCOA  (cytoplasm)

249. FFAM29
   ACCOA + HCOA <=> COA + OOCOA  (cytoplasm)

250. FFAM27
   HOCOA + NAD <=> NADH + OOCOA  (cytoplasm)

251. FFE19
   HOCOA + NAD <=> NADH + OOCOA  (cytoplasm)

252. FFE01
   ACCOA + BACOA => OHCOA  (cytoplasm)

253. FFAM30
   HHCOA + NAD <=> NADH + OHCOA  (cytoplasm)

254. FFE22
   HHCOA + NAD <=> NADH + OHCOA  (cytoplasm)

255. FFAM02
   ACCOA + BACOA <=> COA + OHCOA  (cytoplasm)

256. FFE05
   ACCOA + OCOA => COA + ODCOA  (cytoplasm)

257. FFE07
   ACCOA + LCOA => COA + OTCOA  (cytoplasm)

258. FFE09
   ACCOA + TCOA => COA + OPALCOA  (cytoplasm)

259. FFE16
   ACCOA + DCOA => COA + ODDCOA  (cytoplasm)

260. FFE21
   ACCOA + HCOA => COA + OOCOA  (cytoplasm)

261. FFB47
   ACCOA + ACP <=> ACACP + COA  (cytoplasm)

262. FFB09
   ACACP + MALACP => AACACP + ACP  (cytoplasm)

263. FFB12
   HBACP + NADP <=> AACACP + H + NADPH  (cytoplasm)

264. FFB01
   ACCOA + ACP => ACACP + COA  (cytoplasm)

265. FFB38
   ACACP + 8 MALACP + 16 NADPH => 8 ACP + C180ACP + 8 CO2 + 16 NADP  (cytoplasm)

266. FFB02
   ACP + MALCOA <=> COA + MALACP  (cytoplasm)

267. FFB21
   C120ACP + MALACP => ACP + CO2 + OTACP  (cytoplasm)

268. FFB18
   HTDACP + NADP <=> H + NADPH + OTACP  (cytoplasm)

269. FFB22
   BACP + MALACP => ACP + CO2 + OHACP  (cytoplasm)

270. FFB23
   HHACP + NADP <=> H + NADPH + OHACP  (cytoplasm)

271. FFB26
   HACP + MALACP => ACP + CO2 + OOACP  (cytoplasm)

272. FFB15
   HOACP + NADP <=> H + NADPH + OOACP  (cytoplasm)

273. FFB28
   MALACP + OACP => ACP + CO2 + ODACP  (cytoplasm)

274. FFB13
   3HDACP + NADP <=> H + NADPH + ODACP  (cytoplasm)

275. FFB30
   C100ACP + MALACP => ACP + CO2 + ODDACP  (cytoplasm)

276. FFB31
   HDDACP + NADP <=> H + NADPH + ODDACP  (cytoplasm)

277. FFB34
   C140ACP + MALACP => ACP + CO2 + OPALACP  (cytoplasm)

278. FFB16
   3HPACP + NADP <=> H + NADPH + OPALACP  (cytoplasm)

279. FFB39
   ACACP + 8 MALACP + 15 NADPH => 8 ACP + C181ACP + 8 CO2 + 15 NADP  (cytoplasm)

280. GPAT1
   0.025 C140ACP + 0.165 C160ACP + 0.066 C161ACP + 0.099 C180ACP + 0.559 C181ACP + 0.005 C182ACP + 0.045 C201ACP + 0.018 C202ACP + 0.009 C203ACP + 0.008 C221ACP + GL3P => ACP + AGL3P  (cytoplasm)

281. SGL5
   0.025 C140ACP + 0.165 C160ACP + 0.066 C161ACP + 0.099 C180ACP + 0.559 C181ACP + 0.005 C182ACP + 0.045 C201ACP + 0.018 C202ACP + 0.009 C203ACP + 0.008 C221ACP + DAGLY => ACP + TAGLY  (cytoplasm)

282. CELb
   TAGLY => DAGLY + FA  (cytoplasm)

283. DAGK1
   DAGLY + ATP C10H12N5O13P3 => ADP + PA  (cytoplasm)

284. DGKZ
   ADP + PA => DAGLY + ATP C10H12N5O13P3  (cytoplasm)

285. SIAT93
   CDPETN + DAGLY <=> CMP + PE  (cytoplasm)

286. PEMT1
   PE + SAM => PMME + SAH  (cytoplasm)

287. AKT1a
   PMME + SAM => PDME + SAH  (cytoplasm)

288. AMSDH
   PDME + SAM => PC + SAH  (cytoplasm)

289. PSS1
   PC + SER => CHO + PS  (cytoplasm)

290. CHK
   CHO + ATP C10H12N5O13P3 => ADP + PCHO  (cytoplasm)

291. PCYT1A
   CTP + PCHO => CDPCHO + PPi  (cytoplasm)

292. ADH5b
   CDPCHO + DAGLY => CMP + PC  (cytoplasm)

293. PETPb
   H2O + PC => CHO + PI  (cytoplasm)

294. CHKL
   CHO + ATP C10H12N5O13P3 => ADP + PCHO  (cytoplasm)

295. PLD1
   PC => CHO + PA  (cytoplasm)

296. CDS1
   CTP + PA <=> CDPDG + PPi  (cytoplasm)

297. PINS
   CDPDG + MYOI => CMP + PINS  (cytoplasm)

298. PIK3CG
   PINS + ATP C10H12N5O13P3 => ADP + PINSP  (cytoplasm)

299. PIK4CB
   PINS + ATP C10H12N5O13P3 => ADP + PINS4P  (cytoplasm)

300. PIPK5K3
   PINS4P + ATP C10H12N5O13P3 => ADP + D45PI  (cytoplasm)

301. AKT1b
   D45PI + ATP C10H12N5O13P3 => ADP + PI345P  (cytoplasm)

302. PIK3CA
   ADP + PI345P => D45PI + ATP C10H12N5O13P3  (cytoplasm)

303. PTEN
   D45PI + ATP C10H12N5O13P3 => ADP + PI345P  (cytoplasm)

304. PLCB3
   D45PI => DAGLY + TPI  (cytoplasm)

305. LIPC
   DAGLY => FA + MAGLY  (cytoplasm)

306. GLAHD
   FA + GL <=> TAGLY  (cytoplasm)

307. SGL8
   MAGLY => FA + GL  (cytoplasm)

308. SGL7
   GL + NADP => GLYA + NADPH  (cytoplasm)

309. AKR1A4d
   GLYA + NADH => GL + NAD  (cytoplasm)

310. GYK
   GL + ATP C10H12N5O13P3 => ADP + GL3P  (cytoplasm)

311. GDC1
   NADH + T3P2 <=> GL3P + NAD  (cytoplasm)

312. HPG23
   CDPDG + GL3P <=> CMP + PGP  (cytoplasm)

313. HPG24
   PGP => PG + PI  (cytoplasm)

314. CRLSa
   CDPDG + PG => CL + CMP  (cytoplasm)

315. MITTRA23
   GL3P => GL3Pm  (cytoplasm)

316. GDM1
   FADm + GL3Pm => FADH2m + T3P2m  (cytoplasm)

317. SDHC
   FADm + SUCCm <=> FADH2m + FUMm  (cytoplasm)

318. SUDCb
   FADH2m + Qm <=> FADm + QH2m  (cytoplasm)

319. HPG31
   FADm + SPH => FADH2m + SPN  (cytoplasm)

320. SPNAT1
   0.018 LCOA + 0.005 OCDYCACOA + 0.559 ODECOA + 0.165 PALCOA + 0.066 PALOCOA + SPN + 0.099 STCOA + 0.025 TCOA + 0.0405 TECOA => CER3 + COA  (cytoplasm)

321. DGAT1
   CER3 + UDPG => GCER + UDP  (cytoplasm)

322. FUT43
   GCER + UDPGAL => LCER + UDP  (cytoplasm)

323. GALGT13
   LCER + UDPNAG => GA2 + UDP  (cytoplasm)

324. GALGT22
   GA2 + UDPGAL => GA1 + UDP  (cytoplasm)

325. MGLL
   CMPANA + GA1 => CMP + GM1  (cytoplasm)

326. SIAT8A
   GM1 => CMP + GD1b  (cytoplasm)

327. SIAT5
   CMPANA + GD1b => CMP + GT1b  (cytoplasm)

328. GLYA
   ANA + GD1a <=> GT1b  (cytoplasm)

329. SGL2
   GT1b => GQ1  (cytoplasm)

330. NEU2
   GQ1 <=> ANA + GT1b  (cytoplasm)

331. GCN5L22
   GT1a <=> ANA + GD1a  (cytoplasm)

332. CMASa
   ANA + CTP <=> CMPANA + PPi  (cytoplasm)

333. MDM2
   CMPANA + GA2 => CMP + GM2  (cytoplasm)

334. HEXA2
   GM2 => GM3 + NAGLA  (cytoplasm)

335. GALGT12
   GM3 + UDPNAG => GM2 + UDP  (cytoplasm)

336. SGL11
   GM3 => ANA + LCER  (cytoplasm)

337. CMAHa
   ANA + 2 Ferrocytochrome b5 + 2 H + O2 <=> 2 Ferricytochrome b5 + H2O + NEUNGC  (cytoplasm)

338. CMAHb
   CMPANA + 2 Ferrocytochrome b5 + 2 H + O2 <=> CMPNEUNGC + 2 Ferricytochrome b5 + H2O  (cytoplasm)

339. CMASb
   CTP + NEUNGC <=> CMPNEUNGC + PPi  (cytoplasm)

340. CYB5R
   2 Ferricytochrome b5 + NADH <=> 2 Ferrocytochrome b5 + NAD  (cytoplasm)

341. GALN
   GQ1 <=> ANA + GT1a  (cytoplasm)

342. SIAT91
   CMPANA + LCER => CMP + GM3  (cytoplasm)

343. GLB11
   LCER => GCER + bGLAC  (cytoplasm)

344. GGTBc
   GCER => LCER  (cytoplasm)

345. NSDHL2
   NADPH + bGLAC <=> NADP + bKGLAC  (cytoplasm)

346. HPG29
   GD1a => GM1  (cytoplasm)

347. GLB12
   GM1 => GLAC + GM2  (cytoplasm)

348. LOXL3
   GM1 => GA1  (cytoplasm)

349. GLB13
   GA1 => GA2 + GLAC  (cytoplasm)

350. FUT42
   GA2 => LCER + NAGLA  (cytoplasm)

351. HEXB
   GT1b => ANA + GD1b  (cytoplasm)

352. HPG33
   GD1b => ANA + GM1  (cytoplasm)

353. AKT1c
   SPN + ATP C10H12N5O13P3 => ADP + SPN1P  (cytoplasm)

354. FHb
   FUMm <=> MALm  (cytoplasm)

355. MOR1
   MALm + NADm <=> NADHm + OAm  (cytoplasm)

356. HADHSC4
   HIBCOAm + NADm <=> AACCOAm + NADHm  (cytoplasm)

357. FFAM35
   2 ACCOAm <=> AACCOAm + COAm  (cytoplasm)

358. HMGC1
   AACCOAm + ACCOAm => COAm + H3MCOAm  (cytoplasm)

359. OGDH5
   AKA + COAm + NADm => CO2m + GLUCOAm + NADHm  (cytoplasm)

360. PCX
   CO2m + PYRm + atpm => ADPm + OAm + PIm  (cytoplasm)

361. SUCLG1
   ADPm + PIm + SUCCOAm <=> COAm + SUCCm + atpm  (cytoplasm)

362. CPT2
   CARm + PALCOAm <=> COAm + PALCARm  (cytoplasm)

363. FFBM32
   ACPm + MALCOAm <=> COAm + MALACPm  (cytoplasm)

364. FFBM01
   C160ACPm + MALACPm => ACPm + CO2m + OODACPm  (cytoplasm)

365. FFBM31
   ACCOAm + ACPm => ACACPm + COAm  (cytoplasm)

366. FFBM02
   ACACPm + MALACPm => AACACPm + ACPm  (cytoplasm)

367. FFBM11
   HBACPm + NADPm <=> AACACPm + Hm + NADPHm  (cytoplasm)

368. FFEM04
   Hm + NADPHm + OECOAm => NADPm + OCOAm  (cytoplasm)

369. AASDHd
   AMASA + NADPm => AMA + NADPHm  (cytoplasm)

370. AASDHb
   AMA + ATP C10H12N5O13P3 <=> AMA adenylate + PPi  (cytoplasm)

371. AASDHc
   AMA adenylate + Holo-Lys2 <=> AADAE + AMP  (cytoplasm)

372. AASDHa
   AADAE + H + NADPH <=> AMASA + Holo-Lys2 + NADP  (cytoplasm)

373. AASDHe
   AMASA + H2O + NAD => AMA + H + NADH  (cytoplasm)

374. AADATc
   AKGm + AMA => AKA + GLUm  (cytoplasm)

375. GDHa
   GLUm + NADm <=> AKGm + NADHm + NH3m  (cytoplasm)

376. GDHb
   GLUm + NADPm <=> AKGm + NADPHm + NH3m  (cytoplasm)

377. AASSa
   AKGm + LYSm + NADHm => NADm + SACP  (cytoplasm)

378. TDH
   NADm + THRm => AA + NADHm  (cytoplasm)

379. HSD17B10
   HIBCOA + NADm <=> AACCOA + NADHm  (cytoplasm)

380. HADHSC1
   AACCOA + NAD <=> HIB + NADH  (cytoplasm)

381. HADHSC5
   HIB + NAD <=> H + MMS + NADH  (cytoplasm)

382. ADH7h
   H2O + MMS + NAD <=> Methylmalonate + NADH  (cytoplasm)

383. AOX1c
   Methylmalonate + O2.- <=> H2O + MMS + O2  (cytoplasm)

384. AHD2d
   COA + MMS + NAD => MMCOA + NADH  (cytoplasm)

385. HPG45
   Methylmalonate => MMCOA  (cytoplasm)

386. FFAM09
   HIBCOA + NAD <=> AACCOA + NADH  (cytoplasm)

387. FFAM34
   2 ACCOA <=> AACCOA + COA  (cytoplasm)

388. FFEM17
   HDCOAm + NADm <=> NADHm + ODCOAm  (cytoplasm)

389. FFEM19
   HOCOAm + NADm <=> NADHm + OOCOAm  (cytoplasm)

390. FFEM22
   HHCOAm + NAD <=> NADHm + OHCOAm  (cytoplasm)

391. ADH7d
   GLLm + NADm <=> GLAm + NADHm  (cytoplasm)

392. ADH7f
   NADm + PRYPAm <=> NADHm + PRYPm  (cytoplasm)

393. ADHa
   GLYTm + NADHm <=> GLYAm + NADm  (cytoplasm)

394. MOD2
   MALm + NADm => CO2m + NADHm + PYRm  (cytoplasm)

395. MCCC1
   CO2m + MCRCOA + atpm => ADPm + MGCOA + PIm  (cytoplasm)

396. MTHFD2a
   FORm + THFm + atpm <=> ADPm + FTHFm + PIm  (cytoplasm)

397. MTHFD2b
   METHFm <=> FTHFm  (cytoplasm)

398. PYCS2
   GLUPm + NADPHm <=> GLUGSALm + NADPm + PIm  (cytoplasm)

399. OAT1
   AKGm + ORNm <=> GLUGSALm + GLUm  (cytoplasm)

400. OAT3
   GLUGSALm <=> P5Cm  (cytoplasm)

401. P5CRb
   NADPHm + P5Cm => NADPm + PROm  (cytoplasm)

402. NNT
   NADPHm + NADm <=> NADHm + NADPm  (cytoplasm)

403. NDUFA1
   NADHm + Qm => NADm + QH2m  (cytoplasm)

404. IDH3G
   ICITm + NADm => AKGm + CO2m + NADHm  (cytoplasm)

405. GOT21
   GLUm + OAm <=> AKGm + ASPm  (cytoplasm)

406. GOT23
   AKGm + EHGm => GLUm + HAKGm  (cytoplasm)

407. GOT22
   GLUm + MPYRm => AKGm + CYSm  (cytoplasm)

408. GOT25
   AKGm + PHEm <=> GLUm + PHPYRm  (cytoplasm)

409. GOT24
   4HPPm + GLUm <=> AKGm + TYRm  (cytoplasm)

410. FACTRA38
   AKGm + OXA <=> AKG + OXAm  (cytoplasm)

411. BCAT1a
   AKG + LEU <=> GLU + OICAP  (cytoplasm)

412. BCAT1b
   AKG + VAL <=> GLU + OIVAL  (cytoplasm)

413. BCAT1c
   AKG + ILE <=> GLU + OMVAL  (cytoplasm)

414. PSAT1
   AKG + PHT <=> GLU + OHB  (cytoplasm)

415. BCAT1e
   AKG + LEU <=> 4-Methyl-2-oxopentanoate + GLU  (cytoplasm)

416. BCKDHA6
   4-Methyl-2-oxopentanoate + LIPO => CO2 + S-(3-Methylbutanoyl)-DLIPO  (cytoplasm)

417. BCKDHA8
   COA + S-(3-Methylbutanoyl)-DLIPO => DLIPO + IVCOA  (cytoplasm)

418. ACADSc
   IVCOA + O2 => MCRCOA  (cytoplasm)

419. MCCC1a
   HCO3- + MCRCOA + ATP C10H12N5O13P3 => ADP + MGCOA + PI  (cytoplasm)

420. AADATa
   AKG + HKYN <=> AHDOB + GLU  (cytoplasm)

421. AADATb
   AKG + KYN <=> APDOB + GLU  (cytoplasm)

422. GGSDb
   GLU + ATP C10H12N5O13P3 <=> ADP + GLUP  (cytoplasm)

423. GGSDa
   GLUGSAL + NADP + PI <=> GLUP + H + NADPH  (cytoplasm)

424. OPLAH
   5-Oxoproline + 2 H2O + ATP C10H12N5O13P3 <=> ADP + GLU + PI  (cytoplasm)

425. GAD1
   GLU => CO2 + GABA  (cytoplasm)

426. EPRS
   GLU + ATP C10H12N5O13P3 + tRNA(Gln) <=> AMP + L-Glutamyl-tRNA(Gln) + PPi  (cytoplasm)